Organism: Thermoplasma volcanium (strain ATCC 51530 / DSM 4299 / JCM 9571 / NBRC 15438 / GSS1)

Member: Diphthine synthase, gene dphB (TV1012), UniProt Q979Z8, EC 2.1.1.98
  2-[(3S)-amino-3-carboxypropyl]-L-histidyl-[translation elongation factor 2] + 3 S-adenosyl-L-methionine = diphthine-[translation elongation factor 2] + 3 S-adenosyl-L-homocysteine + 3 H(+) [RHEA:36415]
  Evidence for the pathway: by sequence model

Pathway: peptidyl-diphthamide biosynthesis (protein modification) in Thermoplasma volcanium (strain ATCC 51530 / DSM 4299 / JCM 9571 / NBRC 15438 / GSS1).
